Decrease, Coupling of oxidative phosphorylation leads to Increase, Glycolysis
Key event relationship 2793, AOP-Wiki
Upstream event: Decrease, Coupling of oxidative phosphorylation
Downstream event: Increase, Glycolysis

Part of:
- Uncoupling of oxidative phosphorylation leading to growth inhibition via glucose depletion (AOP 267)